Reaction: Glycerate 1,3-bisphosphate + 2'-Fluoro-5-methyl-beta-D-arabinofuranosyluracil-diphosphate <-> Glycerate 3-phosphate + 2'-Fluoro-5-methyl-beta-D-arabinofuranosyluracil-triphosphate (SABIO-RK)

Homo sapiens: phosphoglycerate kinase (EC 2.7.2.3), PGK1 (P00558). Source: Phosphorylation of pyrimidine L-deoxynucleoside analog diphosphates. Kinetics of phosphorylation and dephosphorylation of nucleoside analog diphosphates and triphosphates by 3-phosphoglycerate kinase (PMID 12080078).
  Glycerate 1,3-bisphosphate + 2'-Fluoro-5-methyl-beta-D-arabinofuranosyluracil-diphosphate => Glycerate 3-phosphate + 2'-Fluoro-5-methyl-beta-D-arabinofuranosyluracil-triphosphate; tissue Hep-G2 cell; rate law Michaelis-Menten; recombinant; pH 7.5, 37 °C; Km(2'-Fluoro-5-methyl-beta-D-arabinofuranosyluracil-diphosphate) 0.000341 ± 1.78e-05 M, concentration(Glycerate 1,3-bisphosphate) 0.004 M, kcat 0.4 ± 0.007 s^-1
  Glycerate 3-phosphate + 2'-Fluoro-5-methyl-beta-D-arabinofuranosyluracil-triphosphate => Glycerate 1,3-bisphosphate + 2'-Fluoro-5-methyl-beta-D-arabinofuranosyluracil-diphosphate; tissue Hep-G2 cell; rate law Michaelis-Menten; recombinant; pH 7.5, 37 °C; kcat 0.02667 ± 0.005 s^-1, concentration(Glycerate 3-phosphate) 0.004 M, Km(2'-Fluoro-5-methyl-beta-D-arabinofuranosyluracil-triphosphate) 5.38e-05 ± 9.6e-06 M
  Glycerate 1,3-bisphosphate + 2'-Fluoro-5-methyl-beta-D-arabinofuranosyluracil-diphosphate => 2'-Fluoro-5-methyl-beta-D-arabinofuranosyluracil-triphosphate + Glycerate 3-phosphate; tissue Hep-G2 cell; concentration(Glycerate 1,3-bisphosphate) 0.004 M, kcat 1 ± 0.07 s^-1, Km(2'-Fluoro-5-methyl-beta-D-arabinofuranosyluracil-diphosphate) 0.0004293 ± 6.43e-05 M
  Glycerate 1,3-bisphosphate + 2'-Fluoro-5-methyl-beta-D-arabinofuranosyluracil-diphosphate => Glycerate 3-phosphate + 2'-Fluoro-5-methyl-beta-D-arabinofuranosyluracil-triphosphate; tissue Hep-G2 cell; Km(2'-Fluoro-5-methyl-beta-D-arabinofuranosyluracil-diphosphate) 0.0002536 ± 3.33e-05 M, concentration(Glycerate 1,3-bisphosphate) 0.004 M, kcat 0.008 ± 0.0007 s^-1
  2'-Fluoro-5-methyl-beta-D-arabinofuranosyluracil-triphosphate + Glycerate 3-phosphate => 2'-Fluoro-5-methyl-beta-D-arabinofuranosyluracil-diphosphate + Glycerate 1,3-bisphosphate; tissue Hep-G2 cell; Km(2'-Fluoro-5-methyl-beta-D-arabinofuranosyluracil-triphosphate) 6.31e-05 ± 1.55e-05 M, concentration(Glycerate 3-phosphate) 0.004 M, kcat 0.14 ± 0.02833 s^-1
  2'-Fluoro-5-methyl-beta-D-arabinofuranosyluracil-triphosphate + Glycerate 3-phosphate => 2'-Fluoro-5-methyl-beta-D-arabinofuranosyluracil-diphosphate + Glycerate 1,3-bisphosphate; tissue Hep-G2 cell; Km(2'-Fluoro-5-methyl-beta-D-arabinofuranosyluracil-triphosphate) 5.16e-05 ± 7.2e-06 M, kcat 0.2283 ± 0.006667 s^-1, concentration(Glycerate 3-phosphate) 0.004 M
  Glycerate 3-phosphate + 2'-Fluoro-5-methyl-beta-D-arabinofuranosyluracil-triphosphate => Glycerate 1,3-bisphosphate + 2'-Fluoro-5-methyl-beta-D-arabinofuranosyluracil-diphosphate; tissue Hep-G2 cell; Km(2'-Fluoro-5-methyl-beta-D-arabinofuranosyluracil-triphosphate) 3.03e-05 ± 1.1e-06 M, concentration(Glycerate 3-phosphate) 0.004 M, kcat 0.1683 ± 0.03 s^-1
  Glycerate 3-phosphate + 2'-Fluoro-5-methyl-beta-D-arabinofuranosyluracil-triphosphate => Glycerate 1,3-bisphosphate + 2'-Fluoro-5-methyl-beta-D-arabinofuranosyluracil-diphosphate; tissue Hep-G2 cell; Km(2'-Fluoro-5-methyl-beta-D-arabinofuranosyluracil-triphosphate) 2.96e-05 ± 3.8e-06 M, kcat 0.06 ± 0.001667 s^-1, concentration(Glycerate 1,3-bisphosphate) 0.004 M